# chromodomain-helicase-DNA-binding protein 2
KEGG ortholog K20091
Symbol: CHD2
EC: 5.6.2.-

## Diseases
  Early infantile epileptic encephalopathy (H00606)
  Epileptic encephalopathy, childhood-onset (H02360)

## Functional classification
  KEGG Orthology (KO) > Brite Hierarchies > Protein families: genetic information processing > Chromosome and associated proteins
  Chromosome and associated proteins > Eukaryotic type > Chromatin remodeling factors > Other chromatin remodeling factors

## Genes in model organisms
  Homo sapiens (human): CHD2
  Mus musculus (house mouse): Chd2
  Rattus norvegicus (rat): Chd2
  Danio rerio (zebrafish): chd2

## Cross-references
  GO: 0003678

## References
  Liu JC et al. Human CHD2 is a chromatin assembly ATPase regulated by its chromo- and DNA-binding domains. J Biol Chem 290:25-34 (2015) doi:10.1074/jbc.M114.609156
